MNXR171120: reaction in the MetaNetX namespace

Reaction: L-arginyl-[protein] + 2 formaldehyde + 2 CO2 + 2 succinate = N(omega),N(omega)-dimethyl-L-arginyl-[protein] + 2 2-oxoglutarate + 2 O2
Not balanced or not checked.
Compounds:
- L-arginyl-[protein] (MNXM1090164; rheaG:10532)
- formaldehyde (MNXM1364673; chebi:16842), CH2O, charge 0, SMILES [H]C([H])=O
- CO2 (MNXM13; chebi:16526), CO2, charge 0, SMILES O=C=O
- succinate (MNXM25; chebi:30031), C4H4O4, charge -2, SMILES O=C([O-])CCC(=O)[O-]
- N(omega),N(omega)-dimethyl-L-arginyl-[protein] (MNXM1090408; rheaG:11991)
- 2-oxoglutarate (MNXM1368744; chebi:16810), C5H4O5, charge -2, SMILES O=C([O-])CCC(=O)C(=O)[O-]
- O2 (MNXM735438; chebi:15379), O2, charge 0, SMILES O=O

The same reaction in each source database:
- Rhea 58468: N(omega),N(omega)-dimethyl-L-arginyl-[protein] + 2 2-oxoglutarate + 2 O2 = L-arginyl-[protein] + 2 formaldehyde + 2 succinate + 2 CO2
